Genome-scale metabolic model of Staphylococcus epidermidis ATCC 12228 (BioModels MODEL2012220002): sep00750
Organism: Staphylococcus epidermidis ATCC 12228
4 reactions and 4 genes.

- 4-Amino-2-methyl-5-phosphomethylpyrimidine + ATP + H+ => 2-Methyl-4-amino-5-hydroxymethylpyrimidine diphosphate + ADP in the cytosol. Phosphomethylpyrimidine kinase (EC 2.7.4.7), encoded by NP_763904.1 or NP_765247.1.
- H2O + O-Phospho-L-homoserine => Phosphate + L-Threonine in the cytosol. Threonine synthase (EC 4.2.3.1), encoded by NP_764565.1.
- Pyridoxal + ATP => ADP + H+ + Pyridoxal 5'-phosphate in the cytosol. Pyridoxal kinase (EC 2.7.1.35), encoded by NP_763904.1.
- Glyceraldehyde 3-phosphate + L-Glutamine + D-Ribulose 5-phosphate => L-Glutamate + H+ + 3 H2O + Phosphate + Pyridoxal 5'-phosphate in the cytosol. Pyridoxal 5-phosphate synthase (EC 4.3.3.6), encoded by NP_765817.1.

Genes: NP_763904.1, NP_765247.1, NP_764565.1, NP_765817.1